Curated chemical-gene interactions, Comparative Toxicogenomics Database
Organism: organism not stated

The compound results in decreased activity of protein:
- HDAC1, HDAC2, HDAC3, HDAC4, HDAC5, HDAC6, HDAC7, HDAC8, HDAC9 (PMID 17988634)
- HDAC10 (PMID 25699604)

The compound results in increased expression of mRNA:
- BMF (PMID 25321483)
- CDKN1A (PMID 16043219)

The compound results in increased activity of protein modified form:
- NOTCH1 (PMID 19382889)

The compound affects the splicing of mRNA:
- SMN2 (PMID 21819082)

Interactions in context:
- the compound inhibits the reaction [HDAC1 protein binds to BMF promoter] (PMID 25321483)
- the compound inhibits the reaction [HDAC8 protein binds to BMF promoter] (PMID 25321483)
- the compound inhibits the reaction [STAT3 protein binds to BMF promoter] (PMID 25321483)
- the compound inhibits the reaction [HDAC1 protein binds to CDKN1A promoter] (PMID 16043219)
- [Sorafenib co-treated with the compound] results in decreased expression of CFLAR protein modified form (PMID 18787411)
- the compound inhibits the reaction [Fingolimod Hydrochloride metabolite binds to HDAC1 protein] (PMID 24859201)
- the compound inhibits the reaction [S1PR1 protein binds to HDAC1 protein] (PMID 24859201)
- the compound inhibits the reaction [IL1B protein results in increased expression of MMP9 mRNA] (PMID 24429678)
- the compound inhibits the reaction [IL1B protein results in increased expression of MMP9 protein] (PMID 24429678)

Effects on cell and tissue processes:
- CFLAR protein modified form inhibits the reaction [[Sorafenib co-treated with the compound] results in increased cell death], in Fibroblasts, Cell Line, Transformed (PMID 18787411)
- EIF2A protein modified form promotes the reaction [[Sorafenib co-treated with the compound] results in increased cell death], in Fibroblasts, Cell Line, Transformed (PMID 18787411)
- [Sorafenib co-treated with the compound] results in increased cell death, in Fibroblasts, Cell Line, Transformed (PMID 18787411)
- the compound results in decreased histone deacetylase activity (PMID 21634430, 21650221)
- the compound results in increased histone H3 acetylation (PMID 25321483)
- the compound results in increased positive regulation of transcription from RNA polymerase II promoter involved in cellular response to chemical stimulus (PMID 25321483)

Compound: Vorinostat (MeSH D000077337)
